C20 sphinganine + 2 Fe(II)-[cytochrome b5] + O2 + 2 H(+) = (4R)-hydroxyeicosasphinganine + 2 Fe(III)-[cytochrome b5] + H2O
Rhea reaction RHEA:33699

Left side:
- C20 sphinganine [C20 sphinganine(1+)]: CHEBI:64887; formula C20H44NO2, charge 1; SMILES CCCCCCCCCCCCCCCCC[C@@H](O)[C@@H]([NH3+])CO
- O2 [dioxygen]: CHEBI:15379; formula O2, charge 0; SMILES O=O
- 2 x Fe(II)-[cytochrome b5]: GENERIC:10438; reactive part Fe(2+) (CHEBI:29033)
- 2 x H(+) [hydron]: CHEBI:15378; formula H, charge 1; SMILES [H+]
Right side:
- (4R)-hydroxyeicosasphinganine [C20 phytosphingosine(1+)]: CHEBI:64885; formula C20H44NO3, charge 1; SMILES CCCCCCCCCCCCCCCC[C@@H](O)[C@@H](O)[C@@H]([NH3+])CO
- H2O [water]: CHEBI:15377; formula H2O, charge 0; SMILES O
- 2 x Fe(III)-[cytochrome b5]: GENERIC:10439; reactive part Fe(3+) (CHEBI:29034)
Reaction SMILES (left to right): CCCCCCCCCCCCCCCCC[C@@H](O)[C@@H]([NH3+])CO.[Fe+2].[Fe+2].O=O.[H+].[H+]>>CCCCCCCCCCCCCCCC[C@@H](O)[C@@H](O)[C@@H]([NH3+])CO.[Fe+3].[Fe+3].[H]O[H]
Status: approved, chemically balanced.

Literature: PMID:9556590
